Dkkl1 (MGI:MGI:1354963)
Organism: Mus musculus
Type: Gene Ontology causal activity model

Annotated activities:
- Dkkl1 acts causally upstream of or within positive regulation of fat cell differentiation [direct assay: PMID 12055200]
- Dkkl1 has protein binding [physical interaction: PMID 19176879]
- Dkkl1 has protein binding; input Slxl1; occurs in sperm [physical interaction: PMID 21698294]